# Ywhab (tyrosine 3-monooxygenase/tryptophan 5-monooxygenase activation protein, beta)

Organism: Rattus norvegicus
Source: PhosphoSitePlus regulatory sites

Modified sites with a known effect (4):
- S60 phosphorylation: VVGARRSsWRVISSI | domain 14-3-3 | function: intracellular localization | process: transcription, altered | note: Double mutant inhibited a MEF2 reporter and promotes nuclear localization  of HDAC4/GFP. | PMID 12619878
- S65 phosphorylation: RSSWRVIsSIEQKTE | domain 14-3-3 | function: intracellular localization | process: transcription, altered | note: Double mutant inhibited a MEF2 reporter and promotes nuclear localization  of HDAC4/GFP. | PMID 12619878
- S132 phosphorylation: GDYFRYLsEVASGDN | domain 14-3-3 | function: molecular association, regulation | protein binding: RAF1 (disrupted); PKCZ (disrupted) | PMID 10620507
- T143 phosphorylation: SGDNKQTtVSNSQQA | domain 14-3-3 | function: molecular association, regulation | protein binding: RAF1 (disrupted); PKCZ (disrupted) | PMID 10620507

Protein type: Adaptor/scaffold
UniProt: P35213
